Reaction: 2,3-dimethylsuccinate (MNXM1128755) [side 1] + 3 Na(+) (MNXM27) [side 2] = 2,3-dimethylsuccinate (MNXM1128755) [side 2] + 3 Na(+) (MNXM27) [side 1]
Mass and charge balanced. Transport between compartments.
Compounds:
- 2,3-dimethylsuccinate (MNXM1128755; chebi:191384), C6H8O4, charge -2, SMILES CC(C(=O)[O-])C(C)C(=O)[O-]
- Na(+) (MNXM27; chebi:29101), Na, charge 1, SMILES [Na+]

The same reaction in each source database:
- SABIO-RK: 3 Na+ [outside] + 2,3-Dimethylsuccinate [inside] <=> 3 Na+ [inside] + 2,3-Dimethylsuccinate [outside]

Names: 15850

Source identifiers: SABIO-RK 15850#2
MetaNetX MNXR195228
